MNXR104033: Riboflavin exchange

Reaction: riboflavin (MNXM270) [side 1] = riboflavin (MNXM270) [side 2]
Mass and charge balanced. Transport between compartments.

The same reaction in each source database:
- BiGG EX_ribflv_e (Riboflavin exchange): Riboflavin C17H20N4O6 [model boundary] = Riboflavin C17H20N4O6 [extracellular]
- BiGG RIBFLVth (Riboflavin transport, chloroplast): Riboflavin C17H20N4O6 [chloroplast] = Riboflavin C17H20N4O6 [cytosol]
- BiGG RIBFLVtm (Riboflavin reversible mitochondrial transport): Riboflavin C17H20N4O6 [mitochondrion] = Riboflavin C17H20N4O6 [cytosol]
- BiGG r1106 (Postulated transport reaction): Riboflavin C17H20N4O6 [cytosol] = Riboflavin C17H20N4O6 [extracellular]
- MetaCyc TRANS-RXN2G6Z-79: riboflavin [outside] => riboflavin [inside]
- Rhea 35015: riboflavin(in) = riboflavin(out)
- SABIO-RK 12838: Riboflavin [inside] <=> Riboflavin [outside]
- ModelSEED rxn05224 (Riboflavin permease; Riboflavin reversible transport; Riboflavin transport; TRANS-RXNBWI-2.cd; Transport of riboflavin; riboflavin transport): Riboflavin [outside] = Riboflavin [inside]
- ModelSEED rxn09715 (riboflavin transport (Mitochondrial membrane); Riboflavin permease; Riboflavin reversible transport; Riboflavin transport; TRANS-RXNBWI-1.cm; TRANS-RXNBWI-2.cd; Transport of riboflavin; riboflavin transport): Riboflavin [inside] = Riboflavin [outside]
- ModelSEED rxn33018 (Riboflavin permease; Riboflavin reversible transport; Riboflavin transport; TRANS-RXNBWI-2.cd; TR_met1089_c_v; Transport of riboflavin; riboflavin transport): Riboflavin [inside] = Riboflavin [outside]
- ModelSEED rxn34403 (TRANS-RXNBWI-2.cd; Riboflavin permease; Riboflavin reversible transport; Riboflavin transport; Transport of riboflavin; riboflavin transport): Riboflavin [inside] = Riboflavin [outside]
- ModelSEED rxn38697 (Riboflavin transport; RXNBWI-25.cw; Riboflavin permease; Riboflavin reversible transport; TRANS-RXNBWI-2.cd; Transport of riboflavin; riboflavin transport): Riboflavin [inside] = Riboflavin [outside]
- VMH RIBFLVtex: Riboflavin [cytosol] => Riboflavin [extracellular]
- VMH r1106: Riboflavin [extracellular] => Riboflavin [cytosol]
- VMH r1106pp: Riboflavin [periplasm] => Riboflavin [cytosol]
